vgll2a (ZFIN:ZDB-GENE-050913-38)
GO-CAM causal activity model. Organism: Danio rerio.

Annotated activities:
- vgll2a acts causally upstream of or within embryonic viscerocranium morphogenesis [mutant phenotype: PMID 21741961]
- vgll2a acts causally upstream of or within neural crest cell development [mutant phenotype: PMID 21741961]